Polychlorinated Biphenyls
Gadus morhua, Comparative Toxicogenomics Database, MeSH D011078

Interactions in context:
- [Petroleum analog co-treated with aroclor 1242 co-treated with Chlorodiphenyl (54% Chlorine) co-treated with aroclor 1260 co-treated with Polychlorinated Biphenyls co-treated with pentabromodiphenyl ether co-treated with perfluorooctane sulfonic acid] results in increased expression of CYP1A mRNA (PMID 23266412)
- [Petroleum analog co-treated with aroclor 1242 co-treated with Chlorodiphenyl (54% Chlorine) co-treated with aroclor 1260 co-treated with Polychlorinated Biphenyls co-treated with pentabromodiphenyl ether co-treated with perfluorooctane sulfonic acid] results in increased expression of ETNK1 mRNA (PMID 23266412)
- [Petroleum analog co-treated with aroclor 1242 co-treated with Chlorodiphenyl (54% Chlorine) co-treated with aroclor 1260 co-treated with Polychlorinated Biphenyls co-treated with pentabromodiphenyl ether co-treated with perfluorooctane sulfonic acid] results in increased expression of PLA2G3 mRNA (PMID 23266412)
- [Petroleum analog co-treated with aroclor 1242 co-treated with Chlorodiphenyl (54% Chlorine) co-treated with aroclor 1260 co-treated with Polychlorinated Biphenyls co-treated with pentabromodiphenyl ether co-treated with perfluorooctane sulfonic acid] results in decreased expression of PLA2G4C mRNA (PMID 23266412)
- [Petroleum analog co-treated with aroclor 1242 co-treated with Chlorodiphenyl (54% Chlorine) co-treated with aroclor 1260 co-treated with Polychlorinated Biphenyls co-treated with pentabromodiphenyl ether co-treated with perfluorooctane sulfonic acid] results in decreased expression of PNPLA2 mRNA (PMID 23266412)
- [Petroleum analog co-treated with aroclor 1242 co-treated with Chlorodiphenyl (54% Chlorine) co-treated with aroclor 1260 co-treated with Polychlorinated Biphenyls co-treated with pentabromodiphenyl ether co-treated with perfluorooctane sulfonic acid] results in decreased expression of PPARGC1B mRNA (PMID 23266412)
- [Petroleum analog co-treated with aroclor 1242 co-treated with Chlorodiphenyl (54% Chlorine) co-treated with aroclor 1260 co-treated with Polychlorinated Biphenyls co-treated with pentabromodiphenyl ether co-treated with perfluorooctane sulfonic acid] results in decreased expression of SGMS1 mRNA (PMID 23266412)
